Gck (MGI:MGI:1270854)
GO-CAM causal activity model. Organism: Mus musculus.

Annotated activities:
- Gck has glucokinase activity; occurs in liver [direct assay: PMID 10713097]
- Gck has glucokinase activity [direct assay: PMID 3931624]
- Gck acts causally upstream of or within glucose homeostasis [mutant phenotype: PMID 9357804]
- Gck acts causally upstream of or within regulation of potassium ion transport [mutant phenotype: PMID 9662046]
- Gck acts causally upstream of or within NADP+ metabolic process (occurs in type B pancreatic cell; occurs in islets of Langerhans) [mutant phenotype: PMID 9873043]
- Gck acts causally upstream of or within carbohydrate phosphorylation [direct assay: PMID 141272]
- Gck acts causally upstream of or within positive regulation of insulin secretion [mutant phenotype: PMID 7556622]
- Gck acts causally upstream of or within regulation of insulin secretion [mutant phenotype: PMID 8530440, PMID 8954920]
- Gck acts causally upstream of or within intracellular glucose homeostasis [mutant phenotype: PMID 7553875]
- Gck acts causally upstream of or within glucose metabolic process [mutant phenotype: PMID 9357804]
- Gck has protein binding; input Bad; occurs in hepatocyte [physical interaction: PMID 12931191]
- Gck has protein binding; input Brms1; occurs in hepatocyte [physical interaction: PMID 12931191]
- Gck has protein binding; input Ppp1cc [physical interaction: PMID 12931191]
- Gck has protein binding; input Prkaca; occurs in hepatocyte [physical interaction: PMID 12931191]
Other statements:
- Gck (located in cytosol (part of hepatocyte)) [direct assay: PMID 24187134]
- Gck (located in cytosol (part of type B pancreatic cell)) [direct assay: PMID 24187134]
- Gck (located in mitochondrion (part of brain)) [high throughput direct assay: PMID 14651853]
- Gck (located in mitochondrion (part of hepatocyte)) [direct assay: PMID 12931191]
- Gck (located in mitochondrion (part of liver)) [high throughput direct assay: PMID 14651853]
- Gck (located in mitochondrion (part of metanephros)) [high throughput direct assay: PMID 14651853]
- Gck (located in nucleus (part of hepatocyte)) [direct assay: PMID 24187134]